Relations of Homo sapiens HS6ST3 in Recon X, through Pathway Commons
These relations were computed from reaction records, so a cited paper may support only one of the underlying steps.

HS6ST3 catalyses a step that follows the step catalysed by HS2ST1 [PMID 9455484, 9535912, 10187838, 10677367, 12492399, 12512855 and 1 more]; SLC35B2 [PMID 8619989, 9535912, 10644753, 12492399, 12512855, 12716889 and 2 more].
HS6ST3 catalyses a step that precedes the step catalysed by HS3ST1 [PMID 9346953, 9535912, 9988767, 12138164, 12492399, 12512855 and 2 more]; HS3ST4 [PMID 9346953, 9535912, 9988767, 12138164, 12492399, 12512855 and 2 more]; HS3ST5 [PMID 9346953, 9535912, 9988767, 12138164, 12492399, 12512855 and 2 more].
HS6ST3 controls consumption of 3'-phosphonato-5'-adenylyl sulfate(4-) [PMID 9535912, 10644753, 12492399, 12512855, 14702039].
HS6ST3 controls production of adenosine 3',5'-bismonophosphate(4-) [PMID 9535912, 10644753, 12492399, 12512855, 14702039].